Hydrochloric Acid
Canis, Comparative Toxicogenomics Database, MeSH D006851

Hydrochloric Acid results in increased activity of protein:
- MPO (PMID 11346197)
